D-maltopentaose + H2O = D-maltotetraose + alpha-D-glucose
Rhea reaction RHEA:29635

Left side:
- D-maltopentaose [α-D-Glcp-(1→4)-α-D-Glcp-(1→4)-α-D-Glcp-(1→4)-α-D-Glcp-(1→4)-D-Glcp]: CHEBI:143181; formula C30H52O26, charge 0; SMILES OC[C@H]1O[C@H](O[C@H]2[C@H](O)[C@@H](O)[C@@H](O[C@H]3[C@H](O)[C@@H](O)[C@@H](O[C@H]4[C@H](O)[C@@H](O)[C@@H](O[C@H]5[C@H](O)[C@@H](O)C(O)O[C@@H]5CO)O[C@@H]4CO)O[C@@H]3CO)O[C@@H]2CO)[C@H](O)[C@@H](O)[C@@H]1O
- H2O [water]: CHEBI:15377; formula H2O, charge 0; SMILES O
Right side:
- D-maltotetraose [α-D-Glcp-(1→4)-α-D-Glcp-(1→4)-α-D-Glcp-(1→4)-D-Glcp]: CHEBI:143180; formula C24H42O21, charge 0; SMILES OC[C@H]1O[C@H](O[C@H]2[C@H](O)[C@@H](O)[C@@H](O[C@H]3[C@H](O)[C@@H](O)[C@@H](O[C@H]4[C@H](O)[C@@H](O)C(O)O[C@@H]4CO)O[C@@H]3CO)O[C@@H]2CO)[C@H](O)[C@@H](O)[C@@H]1O
- alpha-D-glucose [α-D-glucose]: CHEBI:17925; formula C6H12O6, charge 0; SMILES OC[C@H]1O[C@H](O)[C@H](O)[C@@H](O)[C@@H]1O
Reaction SMILES (left to right): OC[C@H]1O[C@H](O[C@H]2[C@H](O)[C@@H](O)[C@@H](O[C@H]3[C@H](O)[C@@H](O)[C@@H](O[C@H]4[C@H](O)[C@@H](O)[C@@H](O[C@H]5[C@H](O)[C@@H](O)C(O)O[C@@H]5CO)O[C@@H]4CO)O[C@@H]3CO)O[C@@H]2CO)[C@H](O)[C@@H](O)[C@@H]1O.[H]O[H]>>OC[C@H]1O[C@H](O[C@H]2[C@H](O)[C@@H](O)[C@@H](O[C@H]3[C@H](O)[C@@H](O)[C@@H](O[C@H]4[C@H](O)[C@@H](O)C(O)O[C@@H]4CO)O[C@@H]3CO)O[C@@H]2CO)[C@H](O)[C@@H](O)[C@@H]1O.OC[C@H]1O[C@H](O)[C@H](O)[C@@H](O)[C@@H]1O
Status: approved, chemically balanced.
Cross-references: MetaCyc RXN-14281

Enzymes curated in Swiss-Prot (1 proteins, 1 organisms):
- Homo sapiens (Human): MGAM, Maltase-glucoamylase (O43451; physiological direction left-to-right; experimental; PMID:18036614, PMID:18356321, PMID:22058037)

Literature: PMID:22058037, PMID:9529892, PMID:18036614
